MNXR178517: RXN0-6675.p

Reaction: Phospholipids (MNXM1586) + Diacylglycerol-Prolipoproteins (MNXM731653) = EG10544-MONOMER (MNXM511674) + Lysophospholipids (MNXM531500)
Not balanced or not checked.
Compounds:
- Phospholipids (MNXM1586; seedM:cpd27865), C5H5O8P*3, charge -1, SMILES [*]OP(=O)([O-])OCC(COC([*])=O)OC([*])=O
- Diacylglycerol-Prolipoproteins (MNXM731653; seedM:cpd26960), C8H11NO5S*3, charge 1, SMILES [*]C(=O)OC[C@H](CSC[C@H]([NH3+])C([*])=O)OC([*])=O
- EG10544-MONOMER (MNXM511674; seedM:cpd29219)
- Lysophospholipids (MNXM531500; seedM:cpd27430), C4H6O7P*2, charge -1, SMILES [*]OP(=O)([O-])OCC(O)COC([*])=O

The same reaction in each source database:
- ModelSEED rxn28782 (RXN0-6675.p): Diacylglycerol-Prolipoproteins + Phospholipids = Lysophospholipids + EG10544-MONOMER
